# LeuO regulon

Organism: Yersinia pestis KIM
Source: RegPrecise 3
Regulator type: Transcription factor
Regulation mode: activator
Size: 1 genes in 1 operons
Method: comparative genomics reconstruction; positions are relative to the first gene's start codon

Regulated operons:
- leuO. Sites: ATTATTGGTGATTAT at -413 (score 4.2); ATTGGCGTTATTAAT at -210 (score 5). Genes: leuO (y3642): Dual transcriptional regulator LeuO, LysR family.

Effector: Guanosine 3',5'-bis(diphosphate)
Regulator family: LysR
Regulator locus tag: y3642
Regulog: LeuO - Enterobacteriales
